Reaction: UMP (MNXM1104823) + 2,3-Bis(3-hydroxytetradecanoyl)-beta-D-glucosaminyl 1-phosphate (MNXM1371374) = UDP-2,3-bis(3-hydroxytetradecanoyl)glucosamine (MNXM727269) + H2O (WATER)
Not balanced or not checked.
Compounds:
- UMP (MNXM1104823; chebi:57865), C9H11N2O9P, charge -2, SMILES O=C1C=CN([C@@H]2O[C@H](COP(=O)([O-])[O-])[C@@H](O)[C@H]2O)C(=O)N1
- 2,3-Bis(3-hydroxytetradecanoyl)-beta-D-glucosaminyl 1-phosphate (MNXM1371374; biggM:lipidX)
- UDP-2,3-bis(3-hydroxytetradecanoyl)glucosamine (MNXM727269; biggM:u23ga), C43H75N3O20P2, charge -2, SMILES CCCCCCCCCCCC(O)CC(=O)NC1C(OP(=O)([O-])OP(=O)([O-])OCC2OC(N3C=CC(=O)NC3=O)C(O)C2O)OC(CO)C(O)C1OC(=O)CC(O)CCCCCCCCCCC
- H2O (WATER; mnx:WATER), H2O, charge 0, SMILES [H]O[H]

The same reaction in each source database:
- BiGG: H+ + 2,3-Bis(3-hydroxytetradecanoyl)-beta-D-glucosaminyl 1-phosphate + UMP C9H11N2O9P = H2O H2O + UDP-2,3-bis(3-hydroxytetradecanoyl)glucosamine
- BiGG: 2 H+ + 2,3-Bis(3-hydroxytetradecanoyl)-beta-D-glucosaminyl 1-phosphate + UMP C9H11N2O9P = H2O H2O + UDP-2,3-bis(3-hydroxytetradecanoyl)glucosamine

Names: UDP-sugar hydrolase; UDP-2,3-diacylglucosamine diphosphatase
EC numbers: 3.6.1.54 (UDP-2,3-diacylglucosamine diphosphatase)
Source identifiers: BiGG UDDH23, BiGG USHD
MetaNetX MNXR146733
